EC 1.14.20.6: flavonol synthase (BRENDA) (part 3 of 3)

Protein in Rosa rugosa: A0A096ZN44 [Luo 2015]
Function in Rosa rugosa: metabolism (the enzyme is involved in flavonoid pathway. Flavonol synthase and dihydroflavonol-4-reductase compete for common substrates in order to direct the biosynthesis of flavonols and anthocyanins, respectively, thereby determining white vs. red coloration of flowers) [Luo 2015]; physiological function (the enzyme is involved in flavonoid pathway. Flavonol synthase and dihydroflavonol-4-reductase compete for common substrates in order to direct the biosynthesis of flavonols and anthocyanins, respectively, thereby determining white vs. red coloration of flowers) [Luo 2015]
Cloning in Rosa rugosa: overexpression of the heterologous flavonol synthase genes in tobacco substantially inhibits expression of the Nicotiana tabacum gene in the flowers and upregulates expression of the endogenous dihydroflavonol-4-reductase gene. Heterologous expression of the flavonol synthase genes within tobacco host plants demonstrates conservation of function, with the transgenes promoting flavonol biosynthesis and inhibiting anthocyanin accumulation, so resulting in white flowers [Luo 2015]
Names used in Rosa rugosa: RrFLS1 [Luo 2015]

Protein in Petroselinum crispum: FLS (Q7XZQ6) (cv. Italian Giant) [Martens 2003]
Substrates and products in Petroselinum crispum: cis-dihydrokaempferol + 2-oxoglutarate + O2 -> kaempferol + succinate + CO2 + H2O (weak reaction, only traces of kaempferol produced) [Martens 2003]; trans-dihydrokaempferol + 2-oxoglutarate + O2 -> kaempferol + succinate + CO2 + H2O [Martens 2003]
Cloning in Petroselinum crispum: expression in yeast [Martens 2003]

Protein in Brassica napus: studied in [Vu 2015]
Source tissue in Brassica napus: seedling [Vu 2015]
Cloning in Brassica napus: flavonol synthase is introduced and overexpressed into Arabidopsis plants. Overexpression of flavonol synthase leads to a higher accumulation of flavonols and results in lower anthocyanin levels in these transgenic plants. overexpression confers increased antioxidative capability to transgenic oilseed plants [Vu 2015]
Names used in Brassica napus: BnFLS [Vu 2015]

Protein in Citrus unshiu Marc.: Marc. [Moriguchi 2002]

References:
[Martens 2003] Martens, S.; Forkmann, G.; Britsch, L.; Wellmann, F.; Matern, U.; Lukacin, R. Divergent evolution of flavonoid 2-oxoglutarate-dependent dioxygenases in parsley (2003), FEBS Lett., 544, 93-98.
[Moriguchi 2002] Moriguchi, T.; Kita, M.; Ogawa, K.; Tomono, Y.; Endo, T.; Omura, M. Flavonol synthase gene expression during citrus fruit development (2002), Physiol. Plant., 114, 251-258.
[Luo 2015] Luo, P.; Ning, G.; Wang, Z.; Shen, Y.; Jin, H.; Li, P.; Huang, S.; Zhao, J.; Bao, M. Disequilibrium of flavonol synthase and dihydroflavonol-4-reductase expression associated tightly to white vs. red color flower formation in plants (2015), Front. Plant Sci., 6, 1257 .
[Vu 2015] Vu, T.T.; Jeong, C.Y.; Nguyen, H.N.; Lee, D.; Lee, S.A.; Kim, J.H.; Hong, S.W.; Lee, H. Characterization of Brassica napus flavonol synthase involved in flavonol biosynthesis in Brassica napus L (2015), J. Agric. Food Chem., 63, 7819-7829 .